Col4a1: innate immunity interactions
Curated in InnateDB. Organism: Mus musculus.

Eed interacts with Col4a1 (physical association). coimmunoprecipitation, stem cell, embryo, PMID 24457600; affinity chromatography technology, PMID 24457600